Chang2011_MetabolicNetworkReconstruction_ChlamydomonasReinhardtii (BioModels MODEL1106200000): Amino sugar and nucleotide sugar metabolism
Organism: Chlamydomonas reinhardtii
10 reactions and 10 genes.

1. UDP-L-arabinose 4-epimerase (UA4E), EC 5.1.3.5
   UDP-D-xylose <=> UDP-L-arabinose  (cytosol)
   Genes: CRv4_Au5.s9.g15492.t1

2. UDP-L-arabinose degradation (UAD)
   H2O + UDP-L-arabinose => L-Arabinose + H+ + UDP  (cytosol)

3. ATP:L-arabinose 1-phosphotransferase (AAPT), EC 2.7.1.46
   L-Arabinose + ATP => ADP + beta-L-Arabinose 1-phosphate + H+  (cytosol)
   Genes: CRv4_Au5.s3.g10853.t1

4. UTP:UTP-monosaccharide-1-phosphate uridylyltransferase (UMPU), EC 2.7.7.37
   beta-L-Arabinose 1-phosphate + H+ + UDP => Phosphate + UDP-L-arabinose  (cytosol)
   Genes: CRv4_Au5.s14.g5496.t1

5. UDP-D-galactose:NAD+ 6-oxidoreductase (UDPGALOR), EC 1.1.1.-
   H2O + 2 NAD+ + UDP-galactose => 3 H+ + 2 NADH + UDP-D-galacturonate  (cytosol)
   Genes: CRv4_Au5.s14.g5665.t1

6. acetyl-CoA:D-glucosamine-6-phosphate N-acetyltransferase (ACGAM6PSi)
   Acetyl-CoA + D-Glucosamine 6-phosphate => N-Acetyl-D-glucosamine 6-phosphate + CoA + H+  (cytosol)
   Genes: CRv4_Au5.s12.g4266.t1

7. N-Acetyl-D-glucosamine 1-phosphate 1,6-phosphomutase (ACGAMPM), EC 5.4.2.3
   N-Acetyl-D-glucosamine 6-phosphate <=> N-Acetyl-D-glucosamine 1-phosphate  (cytosol)
   Genes: CRv4_Au5.s8.g15056.t1

8. UTP:N-acetyl-alpha-D-glucosamine-1-phosphate uridylyltransferase (UDPACGLP), EC 2.7.7.23
   N-Acetyl-D-glucosamine 1-phosphate + H+ + UTP <=> Diphosphate + UDP-N-acetyl-D-glucosamine  (cytosol)
   Genes: CRv4_Au5.s7.g14340.t1

9. D-glucosamine-6-phosphate aminohydrolase (ketol isomerizing) (G6PDA), EC 3.5.99.6
   D-Glucosamine 6-phosphate + H2O <=> beta-D-Fructose 6-phosphate + Ammonium  (cytosol)
   Genes: CRv4_Au5.s1.g1656.t1

10. L-glutamine:D-fructose-6-phosphate isomerase (deaminating) (GF6PTA), EC 2.6.1.16
   beta-D-Fructose 6-phosphate + L-Glutamine => D-Glucosamine 6-phosphate + L-Glutamate  (cytosol)
   Genes: CRv4_Au5.s8.g14973.t1 or CRv4_Au5.s8.g14973.t2

Genes: CRv4_Au5.s3.g10853.t1, CRv4_Au5.s12.g4266.t1, CRv4_Au5.s8.g15056.t1, CRv4_Au5.s1.g1656.t1, CRv4_Au5.s8.g14973.t1, CRv4_Au5.s8.g14973.t2, CRv4_Au5.s9.g15492.t1, CRv4_Au5.s7.g14340.t1, CRv4_Au5.s14.g5665.t1, CRv4_Au5.s14.g5496.t1